MNXR94691: 1,3-propanediol dehydrogenase

Reaction: NADH (MNXM10) + 3-hydroxypropanal (MNXM1526) + H(+) (MNXM1) = propane-1,3-diol (MNXM2861) + NAD(+) (MNXM8)
Mass and charge balanced.
Compounds:
- NADH (MNXM10; chebi:57945), C21H27N7O14P2, charge -2, SMILES NC(=O)C1=CN([C@@H]2O[C@H](COP(=O)([O-])OP(=O)([O-])OC[C@H]3O[C@@H](N4C=NC5=C4N=CN=C5N)[C@H](O)[C@@H]3O)[C@@H](O)[C@H]2O)C=CC1
- 3-hydroxypropanal (MNXM1526; chebi:17871), C3H6O2, charge 0, SMILES O=CCCO
- H(+) (MNXM1; mnx:PROTON), H, charge 1, SMILES [H+]
- propane-1,3-diol (MNXM2861; chebi:16109), C3H8O2, charge 0, SMILES OCCCO
- NAD(+) (MNXM8; chebi:57540), C21H26N7O14P2, charge -1, SMILES NC(=O)C1=CC=C[N+]([C@@H]2O[C@H](COP(=O)([O-])OP(=O)([O-])OC[C@H]3O[C@@H](N4C=NC5=C4N=CN=C5N)[C@H](O)[C@@H]3O)[C@@H](O)[C@H]2O)=C1
EC numbers: 1.1.1.202 (1,3-propanediol dehydrogenase)

The same reaction in each source database:
- BiGG 13PPDH (1,3-propanediol dehydrogenase): Nicotinamide adenine dinucleotide + 1,3-Propanediol = H+ + Nicotinamide adenine dinucleotide - reduced + 3-Hydroxypropanal
- KEGG R03119 (propane-1,3-diol:NAD+ 1-oxidoreductase): Propane-1,3-diol + NAD+ <=> 3-Hydroxypropanal + NADH + H+
- MetaCyc 13-PROPANEDIOL-DEHYDROGENASE-RXN: NAD+ + 1,3-propanediol <=> H+ + NADH + 3-hydroxypropanal
- Rhea 23188: propane-1,3-diol + NAD(+) = 3-hydroxypropanal + NADH + H(+)
- SABIO-RK 2955: NAD+ + 1,3-Propanediol = NADH + H+ + 3-Hydroxypropanal
- ModelSEED rxn02235 (propane-1,3-diol:NAD+ 1-oxidoreductase; 1,3-PD:NAD+ oxidoreductase; 1,3-propanediol dehydrogenase; 1,3-propanediol:NAD+ oxidoreductase; 3-hydroxypropionaldehyde reductase; R03119): NAD + 1,3-Propanediol = NADH + H+ + 3-Hydroxypropanal
- VMH 13PPDH: h + Nicotinamide adenine dinucleotide - reduced + 3-Hydroxypropanal => Nicotinamide adenine dinucleotide + Propane-1,3-diol
- VMH 13PPDHr: h + Nicotinamide adenine dinucleotide - reduced + 3-Hydroxypropanal => Nicotinamide adenine dinucleotide + Propane-1,3-diol
